Glycolysis in Lyophyllum shimeji (Hon-shimeji) (Tricholoma shimeji)

Class: Carbohydrate degradation

Sub-pathway: pyruvate from D-glyceraldehyde 3-phosphate
Step 1 of 5: Glyceraldehyde-3-phosphate dehydrogenase, gene GPD, UniProt Q92243, EC 1.2.1.12
  D-glyceraldehyde 3-phosphate + phosphate + NAD(+) = (2R)-3-phospho-glyceroyl phosphate + NADH + H(+) [RHEA:10300]
  Location: Cytoplasm
